TRMT44 (Homo sapiens): relations recorded in HumanCyc
The pairs below are inferred automatically from reactions and complexes. Any citations are for those, not for the pair itself.

TRMT44 catalyses a step that follows the step catalysed by MAT1A [PMID 9175157, 10514445, 10644686, 12163696]; MAT2A [PMID 9175157, 10514445, 10644686, 12163696]; MAT2B [PMID 9175157, 10514445, 10644686, 12163696].
TRMT44 catalyses a step that precedes the step catalysed by AHCY [PMID 9586999, 12590576, 15024124, 18769049]; AHCYL1; AHCYL2.
TRMT44 controls consumption of S-adenosyl-L-methionine zwitterion.
TRMT44 controls production of S-adenosyl-L-homocysteine zwitterion.